Events in order:
1. Molecular initiating event: Inhibition, Mitochondrial complex III [molecular level]
2. Key event: Increase, Mitochondrial dysfunction [cellular level]
3. Key event: Degeneration of dopaminergic neurons of the nigrostriatal pathway [organ level]
4. Adverse outcome: Parkinsonian motor deficits [individual level]

Causal links:
- Inhibition, Mitochondrial complex III -> Increase, Mitochondrial dysfunction (adjacent)
- Increase, Mitochondrial dysfunction -> Degeneration of dopaminergic neurons of the nigrostriatal pathway (adjacent)
- Degeneration of dopaminergic neurons of the nigrostriatal pathway -> Parkinsonian motor deficits (adjacent)

Prototypical stressors: Antimycin A (CAS 1397-94-0); Picoxystrobin (CAS 117428-22-5)

Taxa (evidence): human (high), rat (high), mouse (high)
Life stages: Adult (high)
Sex: Male (high), Female (high)

Name: Inhibition of the mitochondrial complex III of nigro-striatal neurons leads to parkinsonian motor deficits
Adverse outcome pathway 587, AOP-Wiki. Short name: Mitochondrial dysfunction and Neurotoxicity (cIII)

Abstract:
This Adverse Outcome Pathway (AOP) describes the mechanistic link between the inhibition of mitochondrial complex III (cIII) and the development of parkinsonian motor deficits. It is developed upon the previously endorsed AOP3 (focused on complex I inhibition) and expands the AOP network to include cIII as a molecular initiating event (MIE). The pathway is supported by evidence from human genetic studies, in vitro models, and quantitative data analyses. Key events (KEs) include mitochondrial dysfunction, degeneration of dopaminergic neurons, and motor deficits. The AOP is characterised by strong biological plausibility and empirical support, particularly for the early KEs. To support regulatory application, a quantitative AOP (qAOP) framework was applied to model key event relationships (KERs) using dose–response data and Bayesian parameterization. This approach enabled the integration of data from multiple compounds. However, several uncertainties affect the quantitative understanding of this AOP. These include the lack of dose–response data for cIII inhibition in dopaminergic LUHMES cells, reliance on surrogate data from liver-derived HepG2 cells, and the use of glucose-rich media in most assays, which may mask mitochondrial vulnerability due to compensatory glycolysis. Additionally, an exposure duration of 24 hours, as the one used in the key studies, may be insufficient to detect downstream effects and, for some early KEs may result in a loss of temporal resolution determining an excessive steepness of the dose–response curve. The use of permeabilized cells for MIE measurements also introduces uncertainty regarding comparability of intracellular exposure with KEs measured in intact cells. Finally, while upstream key events are well-supported, direct in vivo evidence linking cIII inhibition to parkinsonian motor deficits remains limited.

Background:
Evidence from literature consistently indicates that a relationship exists between pesticide exposure and the onset of parkinsonian motor deficit (Ntzani et al., 2013). The European Food Safety Authority (EFSA) started a project to provide a theoretical basis explaining the link between cI inhibition and neurotoxic adverse outcomes (manifesting in loss of dopamine neurons) (EFSA 2017). This resulted in the development of AOP 3 (inhibition of cI leading to parkinsonian motor deficits) and its endorsement by the OECD. The AOP 3 became a test/pilot case for exploring the use of AOP informed IATA in risk assessment (Bennekou et al.-OECD 2020). The AOP was initially exemplified by studies on rotenone and MPTP/MPP+. Subsequent work explored whether also the inhibition of other complexes of the respiratory chain might show similar effects. Systematic approaches, based on the 2017 version of AOP3 and case studies of regulatory relevance, indicate the contribution of the inhibition of mitochondrial complexes other than complex I, i.e. cIII (Table 1). These observations justify the integration of published data on complex III inhibition. The implementation of the AOP 3 is based on a negotiated procedure with EFSA (Reference: NP/EFSA/PREV/2024/02), which is intended to update AOP 3 by adding more evidence to the AOP wiki. The focus of the project is the transformation of AOP 3 into an AOP network for adult neurotoxicity, which involves expanding the number of MIEs.
Table 1. Application of AOP 3 in studies with regulatory relevance
Study | Regulatory relevance | ETC tested | Reference
Testing of the in vitro battery aligned with AOP3 | Testing the applicability of several assays to form the basis of a consensus mitochondrial toxicity testing platform | Inhibition of cI, cII or cIII | Delp et al. 2019; van der Stel et al. 2020
Case study on the use of an IATA for mitochondrial cIII mediated neurotoxicity | Read across safety assessment of structurally closely related mitochondrial cIII inhibitors | Inhibition of cIII | ENV/JM/MONO(2020)23, van der Stel, W. (2021)
Testing the predictivity of the downstream events | Testing the inhibitory potency prediction with the aim to understand how far early KE data can and will predict an AO | Inhibition of cI, cII or cIII | Delp et al., 2021
Hazard assessment | Identification of the signalling network triggered by mitochondrial perturbation induced by the inhibition of cI, cII or cIII in HepG2 cells | Inhibition of cI, cII or cIII | Van der Stel et al., 2022
IATA: Integrated Approaches to Testing and Assessment; cI: complex, I; cII: complex II; cIII: complex III

Development strategy:
The starting conceptual model for this project is based on the key scientific sources, including EFSA (2017), Delp et al. (2019 and 2021), Van der Stel et al. (2020 and 2022). These publications provided the initial evidence for this project, which was further expanded through a structured literature review aimed at:
-
updating the link between mitochondrial toxicity and parkinsonian motor deficits across AOP 3
-
supporting the description of the new MIEs, KEs and KERs.
Following the AOP Development Handbook, the AOP Wiki was mapped to identify existing KEs and KERs that were common to the newly developed components of the AOP network. KE 1542 was adopted and further elaborated for the missing parts by the authors of this AOP. The procedure has been agreed with the management of AOP-wiki after contacting the author. KE177, KE 890, AO 896 and KER 908, KER 910 within the OECD-endorsed AOP3 have been updated to include data referring on cIII inhibitors. These updates have been documented in a dedicated section, in agreement with the AOP3 point of contact.
For well-established MIEs and KEs, evidence was retrieved from seminal publications recommended by domain experts and supported by expert knowledge. Additional literature was identified, through a structured, non-systematic search using a stressor-based search strategy to retrieve essentiality data and data linking KE1542/KE177 to KE890/AO through the selected stressors in in vivo studies. Tailored search strings, detailed in a dedicated section at the end of this document, were designed by two information specialists in collaboration with the project team. For each selected stressor, the information specialists conducted a literature search using a quasi-systematic approach. They employed both textwords and database-specific subject headings where available, across the following databases: PubMed, Embase via Elsevier, Web of Science via Clarivate, and Scopus. Any additional relevant literature identified by examining the reference list of included studies was included if met the eligibility criteria.
The following criteria were applied to select relevant studies.
Publication type
Time | IN | Inception – present or 2017- present
Language | IN | English
Publication type | IN | ·Primary research studies ·Reviews
| OUT | ·Expert opinions ·editorials ·letters to the editor ·conference proceedings and posters ·retracted articles ·PhD thesis
In vitro studies
Study design | IN | Any In vitro study design
Population | IN | ·Only cells of the nervous system (i.e., neuronal population and glial cells) at a mature stage ·All species
OUT | All except those included
Exposure | IN | ·Identified stressors (Objective 2) ·The exposure must occur during the mature stage
OUT | ·Chemical mixture ·Less than one control and three concentrations tested
Endpoints | IN | ·ETC inhibition ·Mitochondrial dysfunction (i.e., oxygen consumption rate, mitochondrial membrane potential, elevated reactive oxygen species, mitochondrial oxidative damage) ·Degeneration of dopaminergic neurons
In vivo studies
Study design | IN | Any
OUT | None
Population | IN | Mammals and zebrafish
OUT | All except those included
Exposure | IN | ·Identified stressors. ·The exposure must occur in adults.
OUT | ·In-uterus, developmental stage. ·Mixtures. ·Less than one control and two concentrations tested
Endpoints | IN | ·Labeling of dopaminergic neurons by fluorescent dopamine analogs, or genetically labeled dopaminergic neurons (e.g., GFP expression under control of TH promoter). ·Degeneration of dopaminergic neurons ·Motor deficits
To develop the empirical evidence, chemicals listed in Delp 2019 and Delp 2021 were considered. In addition, for compounds that were identified or measured as cIII inhibitor, data were extracted from Bennekou (2020), van der Stel, W. (2021) and Van der Stel et al., 2022. Endpoints and assays were selected on their relevance to AOP 3 and the use of appropriate cell models (i.e., neuronal cells and HepG2 for KE1542, neuronal cells only for KE177 and KE890). Further details are provided in the KE section “How it is measured” and in the empirical evidence for the KER.
Quantitative understanding of the KERs was gained by modelling the KERs within the qAOP framework and methods that were developed in Tebby et al. (2022) and further developed during the negotiated procedure with EFSA (Reference: NP/EFSA/PREV/2024/02). A set of compounds used for AOP quantification was selected based on availability of multiple-concentration data representing at least two identical adjacent KEs. Equations representing the KERs were selected based on the dose-response data for adjacent KEs. These equations were parameterized using a bayesian framework, which allowed completing data gaps for cIII inhibition with prior knowledge on cI inhibition.

Regulatory relevance (Parkinsonian motor deficits):
Neurotoxic effects shall be carefully addressed and reported in routine required regulatory toxicological studies (acute toxicity studies,short-term toxicity studies, long term toxicity and carcinogenicity studies and reproductive toxicity studies). Regarding neurotoxicity in rodents, inclusion of neurotoxicity investigations in routine toxicology studies shall also be considered. For pesticide active substances the circumstances in which neurotoxicity studies should be performed are listed in Regulation (EU) No 283/2013:
Specific neurotoxicity studies in rodents shall be performed in case of one those following conditions:
- there is indication of neurotoxicity in routine toxicity studies carried out with the active substance;
- the active substance is a structurally related to known neurotoxic compound;
- the active substance has a neurotoxic mode of pesticidal action.
As a result, specific neurotoxicity studies are not routinely required for all pesticide active substances. Specific neurotoxicity testing becomes obligatory only if neurotoxicity has been observed during histopathological evaluation or in case of structural analogy with a known neurotoxic compound. Motor activity should be measured once in short-term repeated dose toxicity studies (OECD 407, 408 and 422) and several times in specific neurotoxicity studies (OECD 424, OECD 426 and cohort 2 of OECD 443). However, this is not a requirement in chronic toxicity studies unless neurotoxic effects have been reported in the shorter studies. The same test (measures horizontal and/or vertical movements in a test chamber) is implemented in both routine studies and neurotoxicity studies. Coordination and balance are evaluated by rotation or rotarod or pole tests, and gait abnormalities by forepaw stride length test. Those tests are not required by any repeated dose toxicity OECD guidelines and they can be optionally incorporated in the design of neurotoxicity studies OECD 424 and OECD 426.
Although motor deficits is the AO in this AOP, degeneration of DA neurons, is also considered an adverse effect in the regulatory framework, even in the absence of clear clinical symptoms or motor deficits. Morphological assessment of brain structures is a standard requirement in the regulatory toxicological studies supporting the risk assessment of chemical substances and it is a regulatory expectation that the anatomical structures belonging to the nigrostriatal pathway would be included and evaluated as part of the standard evaluation of the brain. Treatment related neuronal degeneration, when occurring as a consequence of the treatment, is generally dose-dependent in incidence and severity. However, if not accompanied by clinical signs or behavioral changes indicative of central nervous system pathology, minimal loss of DA neurons would likely remain undetected in the standard histological evaluation, due to the presence of non DA neurons or as a consequence of the subjectivity of non-quantifiable analysis, unless specific markers are used. As multiple forms of perturbation can affect the neurons, some changes are potentially still reversible (e.g. loss of TH or DA) and irreversibility should be confirmed as part of the assessment. It is then important to apply a sensitive and appropriate method (Switzer 2000) and evaluation of the phenotypic markers in the striatum and in the SNpc should be always performed as a minimum standard (Minnema et al., 2014) when investigating perturbation of the nigrostriatal pathway. It should additionally consider that rat is likely to be a poor model to capture this kind of hazard, as demonstrated by the poor sensitivity of rat to MPTP or related compounds and this should be taken into account for the design and interpretation of the studies.
Dissimilarities of chemical induced animal models to human disease are also important and should be carefully weighted when considering the duration and schedule of the study/treatment. Differently from the human disease, with the MPTP animal model, the damage occurs rapidly, is hardly progressive, is little age-dependent and formation of Lewy bodies is sometime not occurring (Efremova et al., 2015). Therefore, for different animals models, the standard 90 days toxicity study could not match with the chronic and progressive characteristics of the human disease and compensatory changes influencing DA metabolism and turnover and protein catabolism can occur during the treatment period with an impact on the time of onset of the lesion (Ossowska et al., 2005).

Overall assessment:
Assessing confidence in the overall AOP depends on the biological plausibility of the pathway, the evidence for the essentiality of the Key Events (KEs), the empirical evidence supporting it and the quantitative understanding of the KERs. The table below summarizes the overall weight of evidence, based on evaluations of individual linkages provided in the KERs.
| MIE/KE1542 Inhibition of cIII | KE177 Mitochondrial dysfunction | KE890 Degeneration of DA neurons of nigrostriatal pathway
Essentiality of KEs | Strong | Strong | Strong
| KER 3637 Inhibition, cIII leads to mitochondria dysfunction | KER 908 Mitochondrial dysfunction leads to degeneration of dopaminergic neurons of the nigrostriatal pathway | KER 910 Degeneration of dopaminergic neurons of the nigrostriatal pathway leads to Parkinsonian motor deficits
Biological plausibility | Strong | Strong | Strong
Empirical evidence | Strong | Moderate to Strong | Weak

Domain of applicability:
This AOP has is not limited by sex or specific life stages. However, aging may enhance the progression of the pathway, and sex -related differences in mitochondrial function have been reported. The potential relevance of this AOP during developmental stages has not been investigated. No species-specific limitations have been identified. The AOP is mainly supported by data derived from human cells representative of dopaminergic neurons. When available, rodents is the species most commonly used in studies with chemical stressors, although experimental studies using alternative species (e.g. Drosophila melanogaster) have been also performed.

Essentiality of the key events:
Human mutations of cIII and proof of concept in cellular and animal models.
The essentiality of the KEs is strong, based on observations of human mutations whose expression in animal models leads to dysfunction and deterioration of dopaminergic neurons, together with the occurrence of motor deficits.
A four-base-pair deletion in the mitochondrial gene that encodes cytochrome b has been described in patients with early-onset parkinsonism (De Coo et al., 1999). High levels of this mutation in a cell line homoplastic for the patient’s wild-type mtDNA were associated with a marked defect in the assembly and function of complex III with the Rieske protein and subunit VI, increased ROS formation and reduced UQCRC1 levels, as well as a dramatic loss of complex I activity. This suggests that a fully assembled complex III is necessary for the stabilisation and functioning of complex I (Rana et al. 2000, Acin-Perez et al. 2004).
In a study performed by Lin et al. (2020), whole exome sequencing was conducted on a Taiwanese family with multiple cases of Parkinson’s disease and polyneuropathy across three consecutive generations. This analysis revealed a pathogenic variant in the UQCRC1 gene, resulting in the p.Tyr314Ser mutation. Two additional unrelated families were reported to carry UQCRC1 mutations, including the p.Ile311Leu mutation and a combination of splicing mutations and frameshift mutations. These mutations were absent in control populations. Affected carriers displayed classic symptoms of Parkinson's disease, including asymmetric tremor, rigidity, bradykinesia and progressive motor deficits. All patients responded well to levodopa treatment. Additionally, patients exhibited signs of sensorimotor neuropathy, including distal muscle atrophy, absent reflexes and marked nerve conduction deficits indicative of axonal degeneration. The pathogenicity of the identified mutations was investigated using knock-in SH-SY5Y, Drosophila, and mouse models. SH-SY5Y neuroblastoma cells expressing either the UQCRC1 p.Tyr314Ser or p.Ile311Leu mutation displayed shortened neurites, mitochondrial respiratory chain dysfunction, reduced complex III activity and ATP production, and increased reactive oxygen species production. Drosophila expressing the mutant UQCRC1 p.Tyr314Ser exhibited age-dependent locomotor defects and a loss of dopaminergic neurons (TH-positive). Heterozygous UQCRC1 p.Tyr314Ser knock-in mice exhibited progressive, age-dependent deficits in motor behaviour, including reduced walking stride length and speed, which mimicked human PD gait disturbances. Dopaminergic neurons in the substantia nigra (SNc) were progressively lost from 9 months of age onwards, accompanied by reduced 18F-DOPA uptake and lower dopamine levels in the striatum. Ultrastructural analysis of nigral neurons revealed mitochondrial abnormalities. Levodopa administration significantly reversed motor dysfunction in knock-in mice, highlighting the importance of dopaminergic depletion in the disease mechanism.
Loss-of-function mutations in the TTC19 gene, which encodes the tetratricopeptide repeat domain 19 protein, have been associated with mitochondrial complex III deficiency and severe neurological symptoms. By six months of age, mice lacking this gene displayed neurological abnormalities, including an atypical feet-clasping reflex, as well as impaired motor coordination, exploratory behaviour, proprioception and motor planning. Their motor endurance was also significantly reduced. In terms of overall activity, both male and female Ttc19-deficient mice showed a substantial reduction in total movement, ambulatory activity and rearing behaviour. No structural abnormalities were observed in skeletal muscle, and whole brain sagittal sections from six-month-old mice revealed no evidence of neuronal loss, neurodegeneration, or apoptosis, as assessed by Nissl, Fluoro-Jade C, and TUNEL staining, respectively. However, it is important to note that dopaminergic neurons were not examined specifically in this study (Bottani et al. 2017).
Support for essentiality of KEs – additional observations
MIE/KE1542 Inhibition of cIII | Strong | See UQCRC1 and TTC19 mutations
KE177 Mitochondrial dysfunction | Strong | The overexpression of paraoxonase 2 (PON2), an antioxidant enzyme that is primarily found in the inner mitochondrial membrane, reduces the generation of superoxide in the mitochondria induced by antimycin (Altenhöfer et al., 2010; Devarajan et al., 2011). The activation of methionine sulfoxide reductase A, a ley mitochondrial-localised endogenous antioxidan enzyme, with substrates like S-methy-L-cysteine, reduces antimycin A-induced superoxide generation and mitochondrial membrane potential depolarisation (Ni et al. 2020). This provide indirect evidence for essentiality in KE 890, being oxidative damage considered a mechanism of pathogenic significance (Zhou 2008).
KE890 Degeneration of DA neurons of nigrostriatal pathway | Strong | Rationale: Clinical and experimental evidences show that the pharmacological replacement of the dopamine (DA) neurofunction by allografting fetal ventral mesencephalic tissues is successfully replacing degenerated DA neurons resulting in the total reversibility of motor deficit in animal model and partial effect is observed in human patient for PD (Widner et al., 1992; Henderson et al., 1991; Lopez-Lozano et al., 1991; Freed et al., 1990; Peschanski et al., 1994; Spencer et al., 1992). Also, administration of L-DOPA or DA agonists results in an improvement of motor deficits (Calne et al 1970; Fornai et al. 2005). The success of these therapies in man as well as in experimental animal models clearly confirms the causal role of dopamine depletion for PD motor symptoms ( Connolly et al., 2014; Lang et al., 1998; Silva et al., 1997; Cotzias et al., 1969; Uitti et al., 1996; Ferrari-Toninelli et al., 2008; Kelly et al., 1987; Walter et al., 2004; Narabayashi et al., 1984; Matsumoto et al., 1976; De Bie et al., 1999; Uitti et al., 1997; Scott et al., 1998; Moldovan et al., 2015; Deuschl et al., 2006; Fasano et al., 2010; Castrioto et al., 2011; Liu et al., 2014; Widner et al., 1992; Henderson et al., 1991; Lopez-Lozano et al., 1991; Freed et al., 1990; Peschanski et al., 1994; Spencer et al., 1992). Furthermore, experimental evidence from animal models of PD and from in-vitro systems indicate that prevention of apoptosis through ablation of BCL-2 family genes prevents or attenuates neurodegeneration of DA neurons (Offen D et al., 1996; Dietz GPH et al. 2008).
Uncertainties and Inconsistencies
UQCRC1 mutations are rare and may primarily affect specific populations, warranting further studies in different ethnic cohorts to establish prevalence (Lin et al. 2020). Post-mortem brain tissues were unavailable to confirm findings from mouse models in human patients. Additionally, other studies have explored the potential role of UQCRC1 mutations in Parkinson’s disease (PD), yielding mixed results. Several studies failed to replicate the association between UQCRC1 and PD in the Chinese mainland population (Lin et al. 2020b; Zhao et al. 2021; Liao et al. 2022; Wang et al. 2024) and Europeans (Senkevich et al. 2021; Courtin et al. 2021). To overcome the small sample size (107 to 3274) and the focus on PD patients cohort of the previous studies, Jing et al. (2025) provided population-level support for UQCRC1 involvement in PD through a large-scale UK Biobank analysis (including over 500,000 participants), identifying a significant association between protein-truncating variants in UQCRC1 and increased PD risk (OR = 6.59, p = 1.20 × 10⁻⁶).
Mutations affecting cIII may be associated with additional pathological conditions that contribute to or exacerbate motor dysfunction. For example, polyneuropathy, reported in patients carrying UQCRC1 mutations and corresponding experimental models (Lin et al., 2020), can intensify motor impairment. Additionally, impaired neuromuscular junction morphology and peripheral nerve degeneration were evident in Drosophila expressing the mutant UQCRC1 p.Tyr314Ser, while peripheral neuropathy was evident in UQCRC1 p.Tyr314Ser knock-in mice, with reduced sciatic nerve conduction amplitudes and morphological changes in myelinated fibres consistent with the phenotypes seen in humans carrying the mutation (Lin et al., 2020).

Weight of evidence:
Concordance of concentration-response relationship
Concentration-response data for the prototypical stressors Antimycin A and Pyraclostrobin has been derived from Delp et al. 2019, 2021, Bennekou-OECD 2020, van der Stel-OECD 2020, van der Stel et al. 2020 (Fig. 1). Data points were extracted manually from graphs using PlotDigitizer (v3.0.0). The curve fits were generated using the L.4 function from the drc package in R and organised across KEs to facilitate the analysis of the concordance of the concentration-response relationship. The different KEs have been measured in vitro, no in vivo data were retrieved from the literature search.
Fig. 1 Concentration-response of Antimycin A and Pyraclostrobin across 7 endpoints in glucose medium
Fig 2. KE 890: Concentration-response of Antimycin A in galactose medium
Antimycin A and Pyraclostrobin were evaluated across 7 endpoints corresponding to three KEs in glucose containing medium (Fig. 1). Antimicyn A was additionally tested in galactose containing medium, but only for KE 890 (fig. 2) In glucose medium, Antimycin A had an EC50 of 19 nM for MIE/KE1542 in permeabilised HepG2, with maximal inhibition starting at ~ 30 nM. MIE/KE 1542 was tested at a single concentration (50 µM) in permeabilised LUHMES cells (fig. 1). Thus, the concentration-response inhibition for cIII in permeabilised HepG2 cells was considered as representative for LUHMES cells to evaluate concentration concordance across events.
KE 177 and KE 890 were only affected at concentrations > 10 µM when using glucose-containing medium (fig. 1). In galactose-containing medium, KE 890 reached maximal inhibition at about ~ 30 nM, in line with the effect for MIE/KE 1542 (Fig. 2).
The observed difference between the glucose and galactose conditions is due to the ability of cells to switch from oxidative phosphorylation to glycolysis for energy production in the presence of glucose, compensating for mitochondrial inhibition. Substituting glucose with galactose forces cells to rely predominantly on mitochondria for energy production, thereby strenghtening the functional relationship between MIE/KE 1542 and downstream KEs (Marroquin et al. 2007; Swiss et al. 2011, Delp et al. 2019; Delp et al. 2021).
For Pyraclostrobin, MIE/KE 1542 measured in permeabilised HepG2 (EC50 400 nM) was maximally inhibited at 10 µM (Fig. 1). Downstream KEs were affected at slightly higher concentrations. However, at 50 µM, the highest tested concentration, no significant loss of viability was detectable (Fig. 1).
Other strobilurins (i.e. Azoxystrobin and Pyraclostrobin) have similar effects, but with slightly lower potency (see “Quantitative understanding of the linkage” in KER 3637).
Data from experiments using the stressors antimycin A and pyraclostrobin show concordance in concentrations-response relationships across key events (KEs). Antimycin A exhibited high potency for CIII inhibition (MIE/KE1542) leading to neurodegeneration. Pyraclostrobin produced downstream effects less efficiently and without overt cytotoxicity, likely due to the limited 24-hour exposure, highlighting the need for time-course evaluations. The absence of galactose-based data introduces significant uncertainty, as glucose-rich conditions likely underestimate mitochondrial vulnerability. A no-effect level could not be determined because concentration-response data were lacking for endpoints directly reflecting mitochondrial dysfunction, such as oxygen consumption rate (OCR) and mitochondrial membrane potential (MMP).
Summary of quantitative effects at the concentration of cIII inhibitors triggering the AO
| Concentration | | MIE/KE 1542 cIII inhibition | KE 177 Mitochondrial dysfunction | KE 890 Degeneration of dopaminergic neurons of the nigrostriatal pathway
Antimycin A | 100 nM | Glucose | 80% reduction in OCR in HepG2 | no reduction in ATP | no reduction in viability or neurites
Galactose | - | - | 100% loss of neurites + viability
60 µM | Glucose | 90% reduction in OCR in LUHMES 80% reduction in OCR in HepG2 | 75% reduction of ATP 75% reduction in OCR | 100% loss of neurites > 50% loss of viability
| Galactose | | - | 100% loss of neurites + viability
Pyraclostrobin | 10 µM | Glucose | 80% reduction in OCR in HepG2 | no reduction of ATP | no reduction in viability or neurites
50 µM | 80% reduction in OCR in HepG2 85% reduction in OCR in LUHMES | 75% reduction of OCR 50% reduction of ATP | 50% loss of neurites ~20% loss of viability
Temporal concordance across the AOP
OCR reduction (KE1542) is effective within within seconds and changes in MMP (KE177) can be detected within minutes. Time concordance could not be evaluated across KEs 177 and 890 since measurements were available at a single time point (24 h).
Uncertainties and inconsistencies table
Uncertainty | Impact | Reason
KE 1542 measured in permeabilised cells | | Permeabilisation provides direct access for the tested compounds and substrates to the mitochondria and respiratory chain components. The physicochemical properties of the tested compound may reduce its ability to permeate the plasma membrane of intact cells, thus reducing or preventing its uptake which could affect the concentration and the time required to impact the downstream KEs.
Lack of data in galactose condition | High | In vitro cell models in general are characterized by an unphysiological reliance on glycolysis. In the presence of glucose any KE is influenced by the contribution of oxidative phosphorylation in addition to glycolisis to meet the cellular need for ATP. Thus, the KEs are influenced by the glycolisis rate. Glucose concentrations in culture medium higher than the physiological level enhances cellular resistance to mitochondrial dysfunction. Application of galactose instead of glucose in the medium allows a shift towards mitochondrial ATP generation. Even under these conditions, glycolysis significantly contributes to ATP production.
Use of HepG2 concentration response curves related to the measurement of oxygen consumption upon inhibition of cIII as a surrogate to represent inhibition of cIII in LUHMES cells, due to the lack of concentration response data for LUHMES cells | Low | It is assumed that since the exposure is acute and in permeabilized cells, the test chemical would have immediate access to the mitochondria. Other mechanisms such as transport into the cells or an indirect effect via other signaling pathways were considered negligible under these assay conditions.
Brain vs liver mitochondria | | A study by Balmaceda et al. (2024) in isolated mitochondria provides evidence for intrinsic bioenergetic differences between brain and liver mitochondria obtained from mice, highlighting tissue-specific substrate preferences, redox states, and sensitivity to electron transport system (ETS) deficiencies. Their findings demonstrate that brain mitochondria rely more heavily on Complex I (CI) substrates and exhibit greater vulnerability to CI and Complex III (CIII) dysfunction, whereas liver mitochondria preferentially utilize Complex II (CII) substrates and show metabolic resilience (Balmaceda et al., 2024). These observations are supported by Lesner et al. (2022), who reported that CI is dispensable in liver but essential in brain tissue, and by Szibor et al. (2020), who confirmed higher ROS production in brain mitochondria under reverse electron transport (RET) conditions. Additionally, Rossignol et al. (1999, 2000) emphasized tissue-specific thresholds in oxidative phosphorylation (OXPHOS) control. By contrast, Gusdon et al. (2015) observed similar ETC enzyme activities in mitochondria from different tissues. However, they also confirmed a greater tendency for ROS production in brain mitochondria. This suggests that functional outcomes may be more dependent on systemic or regulatory factors than on the intrinsic properties of mitochondria. The differing results regarding the electron transport system may be due to the higher methodological resolution employed by Balmaceda et al. (2024), which included high-resolution respirometry and real-time coenzyme Q redox monitoring rather than bulk measurements of enzymatic activity and substrate transport. This approach permitted a more detailed and mechanistic understanding of ETS sensitivity and tissue-specific mitochondrial function. Additional factors that can contribute to tissue-specific differences are mtDNA heteroplasmy and lineage-specific transcriptional networks established during development (Burr et al. 2023).
no concentration-response data for OCR in LUHMES | High | Increase the uncertainty in the concordance concentration response relationship across the KEs
Exposure is limited in concentrations and to 24 h | High | It is possible that the effects on KE1542 and KE177 occur with higher potency or occur more rapidly than those required to observe an effect on KE890. The loss of temporal resolution may determine an excessive steepness of the dose–response curve. Indeed, for all strobilurins, the effects are starting close to the highest tested concentration
Neurite outgrowth assays (NA) | Medium | Typically conducted from DoD2 to DoD3. NA tested on differentiating neurons is not representative of an adult stage. Active molecular mechanisms that are no longer present in adult or differentiated cells are involved in development. A reduction in NA area may be due to the degeneration of neurites or interference with developing pathways. In this exposure scenario, it is unclear whether the chemical would lead to a loss of neurons, or only a delay in neurite outgrowth. A loss in neurite integrity in the absence of a loss of viability was not considered sufficient to indicate activation of KE 890.
Weight of evidence (WoE)
The table provides an overall summary of the weight of evidence, based on evaluations of individual linkages from the 'Key Event Relationship' pages, with regard to biological plausibility.
Biological plausibility
KER 3637 Inhibition, cIII leads to mitochondria dysfunction Direct | Strong | The mechanisms by which the inhibition of complex III leads to mitochondrial dysfunction are well understood, as described in the KER (Georgakopoulos et al. 2017; Cunatove and Fernandez-Vizarra 2024, Rugolo et al 2021)
KER 908 Mitochondrial dysfunction leads to degeneration of dopaminergic neurons of the nigrostriatal pathway Direct | Strong | Mitochondrial are essential for ATP production, ROS management, calcium homeostasis and control of apoptosis. Mitochondrial homeostasis by mitophagy is also an essential process for cellular maintenance (Fujita et al. 2014). Because of their anatomical and physiological characteristics, SNpc DA neurons are considered more vulnerable than other neuronal populations (Sulzer et al. 2013; Surmeier et al.2010). Mechanistic evidence of mutated proteins relate the mitochondrial dysfunction in familial PD with reduced calcium capacity, increased ROS production, increase in mitochondrial membrane permeabilization and increase in cell vulnerability (Koopman et al. 2012; Gandhi et al. 2009). Human studies indicate mitochondrial dysfunction in human idiopathic PD cases in the substantia nigra (Keeney et al., 2006; Parker et al., 1989, 2008; Swerdlow et al., 1996).